Iron-sulfur cluster co-chaperone protein HscB, mitochondrial (gene HSCB, UniProt Q8IWL3, HMDBP08673, locus 22q12.1); also called DnaJ homolog subfamily C member 20, Hsc20

Organism: Homo sapiens
Location: Mitochondrion (Potential)
General function: Involved in heat shock protein binding
Specific function: May act as a co-chaperone in iron-sulfur cluster assembly in mitochondria
Domains: DnaJ (PF00226), HSCB_C (PF07743)

Associated metabolites
Fe2+

Gene Ontology
Function: chaperone binding; heat shock protein binding; binding; protein binding
Process: metabolic process; macromolecule metabolic process; protein metabolic process; cellular protein metabolic process; protein folding

References
PMID 15489334, PMID 10591208, PMID 15461802, PMID 12938016, PMID 18713742